Organisms with evidence: Escherichia coli str. K-12 substr. MG1655, Solanum lycopersicum, Homo sapiens, Arabidopsis thaliana, Saccharomyces cerevisiae
Source: MetaCyc

Reactions in order:
1. L-glutamate + H+ => 4-aminobutanoate + CO2 (EC 4.1.1.15)
   enzyme: glutamate decarboxylase, gene not recorded
   enzyme: glutamate decarboxylase B [Escherichia coli], encoded by gadB (b1493); cofactors: pyridoxal 5'-phosphate; activated by chloride, fluoride, bromide; inhibited by chelidonate (competitive), acetylenedicarboxylate (competitive), azelate (competitive), malonate (competitive), chelidamate (competitive), gallate (competitive), suberate (competitive), 3-sulfanylpropanoate (competitive), oxalate (competitive), cyclogutamate, glutarate (competitive), pimelate (competitive), Cd2+, adipate (competitive), (4-bromo-1,3-phenylene)dimethanediol (competitive), Cu2+, phthalate (competitive), protocatechuate (competitive), 2-mercaptosuccinate (competitive), Hg2+, succinate (competitive), isophthalate (competitive), terephthalate (competitive), fumarate (competitive), 3,5-dihydroxybenzoate (competitive), Zn2+, (E)-glutaconate (competitive), maleate (competitive), 4,5-dihydroxyisophthalate (competitive); located in cytosol, membrane
   enzyme: glutamate decarboxylase A [Escherichia coli], encoded by gadA (b3517); cofactors: pyridoxal 5'-phosphate; activated by chloride ion, BR, F; inhibited by maleate (competitive), fumarate (competitive), 2-mercaptosuccinate (competitive), azelate (competitive), Hg2+, Cd2+, protocatechuate (competitive), succinate (competitive), (E)-glutaconate (competitive), 3,5-dihydroxybenzoate (competitive), cyclogutamate, malonate (competitive), isophthalate (competitive), oxalate (competitive), terephthalate (competitive), gallate (competitive), pimelate (competitive), (4-bromo-1,3-phenylene)dimethanediol (competitive), phthalate (competitive), suberate (competitive), adipate (competitive), 4,5-dihydroxyisophthalate (competitive), Zn2+, chelidamate (competitive), 3-sulfanylpropanoate (competitive), acetylenedicarboxylate (competitive), glutarate (competitive), Cu2+, chelidonate (competitive); located in cytosol
   enzyme: glutamate decarboxylase [Solanum lycopersicum], encoded by GAD (P54767)
   enzyme: glutamate decarboxylase [Homo sapiens], encoded by GAD2 (Q05329), GAD1 (Q99259); cofactors: pyridoxal 5'-phosphate
   enzyme: glutamate decarboxylase [Arabidopsis thaliana], encoded by GAD1, GAD2
   enzyme: glutamate decarboxylase [Saccharomyces cerevisiae], encoded by GAD1

Genes (5): gadB, gadA, GAD, GAD2, GAD1

The pathway described above is: L-glutamate degradation IX (via 4-aminobutanoate)

Identifier: PWY0-1305
Synonyms: glutamate dependent acid resistance; L-glutamate degradation IX (via 4-aminobutyrate)
Pathway class: Acid Resistance; L-glutamate Degradation
Expected taxonomic range: Archaea; Eukaryota; Bacteria
